peptidyl-glycinamidase
EC 3.4.19.2
Class: Hydrolases > Acting on peptide bonds (peptidases) > Omega peptidases
Also called: carboxyamidase; peptidyl carboxy-amidase; peptidyl-aminoacylamidase; carboxamidopeptidase; peptidyl amino acid amide hydrolase

[Reaction]
- Cleavage of C-terminal glycinamide from polypeptides

[Comment]
- Inactivates vasopressin and oxytocin by splitting off glycinamide. Also cleaves ester substrates of trypsin and chymotrypsin. Although glycinamide is by far the preferred leaving group, other aminoacylamides may also be released, e.g. phenylalaninamide. The toad skin enzyme is inhibited by diisopropyl fluorophosphate.

[History]
- EC 3.4.19.2 created 1978 as EC 3.4.15.2, transferred 1981 to EC 3.4.19.2

[References]
- Fruhaufova L et al. Rat liver enzyme inactivating oxytocin and its deamino-carba analogues. Coll Czech Chem Commun 38:2793-2798 (1973)
- Nardacci NJ et al. Partial purification and characterization of the antidiuretic hormone-inactivating enzyme from renal plasma membranes. Biochim Biophys Acta 377:146-57 (1975) PMID:1122284
- Simmons WH and Walter R. Carboxamidopeptidase: purification and characterization of a neurohypophyseal hormone inactivating peptidase from toad skin. Biochemistry 19:39-48 (1980) PMID:6766314
